Organism: Homo sapiens (Human)

Member: Bifunctional heparan sulfate N-deacetylase/N-sulfotransferase 1, gene NDST1, UniProt P52848, EC 3.5.1.-, 2.8.2.8
  N-acetyl-alpha-D-glucosaminyl-[heparan sulfate](n) + H2O => alpha-D-glucosaminyl-[heparan sulfate](n) + acetate [RHEA:70587] PMID:35137078
  alpha-D-glucosaminyl-[heparan sulfate](n) + 3'-phosphoadenylyl sulfate => N-sulfo-alpha-D-glucosaminyl-[heparan sulfate](n) + adenosine 3',5'-bisphosphate + 2 H(+) [RHEA:21980] PMID:35137078, PMID:9230113, PMID:9744796
  Location: [Isoform 1]: Golgi apparatus, trans-Golgi network membrane; Single-pass type II membrane protein. Golgi apparatus, cis-Golgi network membrane; Single-pass type II membrane protein. [Isoform 3]: Golgi apparatus, cis-Golgi network membrane; Single-pass type II membrane protein
  Evidence for the pathway: curator inference (PMID:9230113, PMID:9744796)

Pathway: heparin biosynthesis ([isoform 1]: glycan metabolism) in Homo sapiens (Human).
